# compound 8u [PMID: 31999451]
Type: synthetic organic

Targets:
- indoleamine 2,3-dioxygenase 1 [IDO1] (inhibitor, inhibition; pKd 7.1; human; PMID 31999451)
- signal transducer and activator of transcription 3 [STAT3] (inhibitor, binding; pKd 6.3; human; PMID 31999451)